Pathway: isopentenyl diphosphate biosynthesis via DXP pathway
Organism: Bacteroides fragilis (strain ATCC 25285 / DSM 2151 / CCUG 4856 / JCM 11019 / LMG 10263 / NCTC 9343 / Onslow / VPI 2553 / EN-2)

Class: Isoprenoid biosynthesis

Sub-pathway: isopentenyl diphosphate from 1-deoxy-D-xylulose 5-phosphate
Step 1 of 6: 1-deoxy-D-xylulose 5-phosphate reductoisomerase, gene dxr (BF3492), UniProt Q5L9P6, EC 1.1.1.267
  1-deoxy-D-xylulose 5-phosphate + NADPH + H(+) => 2-C-methyl-D-erythritol 4-phosphate + NADP(+) [RHEA:13717]
  Cofactors: Mg(2+), Mn(2+)
  Function: Catalyzes the NADPH-dependent rearrangement and reduction of 1-deoxy-D-xylulose-5-phosphate (DXP) to 2-C-methyl-D-erythritol 4-phosphate (MEP).
  Evidence for the pathway: by sequence model
Step 2 of 6: 2-C-methyl-D-erythritol 4-phosphate cytidylyltransferase, gene ispD (BF3735), UniProt Q5L917, EC 2.7.7.60
  2-C-methyl-D-erythritol 4-phosphate + CTP + H(+) = 4-CDP-2-C-methyl-D-erythritol + diphosphate [RHEA:13429]
  Evidence for the pathway: by sequence model
Step 3 of 6: 4-diphosphocytidyl-2-C-methyl-D-erythritol kinase, gene ispE (BF2610), UniProt Q5LC56, EC 2.7.1.148
  4-CDP-2-C-methyl-D-erythritol + ATP = 4-CDP-2-C-methyl-D-erythritol 2-phosphate + ADP + H(+) [RHEA:18437]
  Evidence for the pathway: by sequence model
Step 4 of 6: 2-C-methyl-D-erythritol 2,4-cyclodiphosphate synthase, gene ispF (BF3780), UniProt Q5L8X2, EC 4.6.1.12
  4-CDP-2-C-methyl-D-erythritol 2-phosphate = 2-C-methyl-D-erythritol 2,4-cyclic diphosphate + CMP [RHEA:23864]
  Cofactors: a divalent metal cation
  Evidence for the pathway: by sequence model
Step 5 of 6: 4-hydroxy-3-methylbut-2-en-1-yl diphosphate synthase (flavodoxin), gene ispG (BF4164), UniProt Q5L7W2, EC 1.17.7.3
  (2E)-4-hydroxy-3-methylbut-2-enyl diphosphate + oxidized [flavodoxin] + H2O + 2 H(+) = 2-C-methyl-D-erythritol 2,4-cyclic diphosphate + reduced [flavodoxin] [RHEA:43604]
  Cofactors: [4Fe-4S] cluster
  Evidence for the pathway: by sequence model
Step 6 of 6: 4-hydroxy-3-methylbut-2-enyl diphosphate reductase, gene ispH (BF3536), UniProt Q5L9K3, EC 1.17.7.4
  isopentenyl diphosphate + 2 oxidized [2Fe-2S]-[ferredoxin] + H2O = (2E)-4-hydroxy-3-methylbut-2-enyl diphosphate + 2 reduced [2Fe-2S]-[ferredoxin] + 2 H(+) [RHEA:24488]
  dimethylallyl diphosphate + 2 oxidized [2Fe-2S]-[ferredoxin] + H2O = (2E)-4-hydroxy-3-methylbut-2-enyl diphosphate + 2 reduced [2Fe-2S]-[ferredoxin] + 2 H(+) [RHEA:24825]
  Cofactors: [4Fe-4S] cluster
  Evidence for the pathway: by sequence model
